# ZNF202
Organism: Homo sapiens
Identifier: O95125
Protein name: Zinc finger protein 202

Regulation collected from pathway and interaction resources:
1. AR (Androgen receptor) regulates transcription of ZNF202 [HTRIdb; PMID 20610535]
2. FOXP3 (Forkhead box protein P3) regulates transcription of ZNF202 [HTRIdb; PMID 20554955]
3. SCAND1 (SCAN domain-containing protein 1) regulates transcription of ZNF202 [TRRUST; PMID 12444922]
4. Binding partners, no direction known: KRT40 [HuRI, IntAct; PMID 25416956, 32296183]; LMO4 [HuRI, IntAct; PMID 32296183]; SCAND1 [HINT, HPRD, IntAct; PMID 33961781, 10747874, 12444922, 20211142]; ZNF473 [HPRD, SPIKE; PMID 16189514]

Intercellular roles and location: intracellular